Pathway figure: Metabolic strategies for redirecting carbon flux to glycolate in Mgly624
Paper: Systematic analysis of the effects of different nitrogen source and ICDH knockout on glycolate synthesis in Escherichia coli. Kangjia Zhu, et al. J Biol Eng. 2019;13:30. PMC6449901, F1

Caption: Metabolic strategies for redirecting carbon flux to glycolate in Mgly624. EMP, glycolysis pathway; CIT, citrate; ICI, isocitrate; AKG, α-ketoglutarate; SUC, succinate; FUM, fumarate; MAL, malate; OAA, oxaloacetate; gltA, citrate synthase; aceA, isocitrate lyase; ycdW, glyoxylate reductase
